RHEA:57952: phenol 2-monooxygenase (NADH)

Enzyme classification: EC 1.14.13.244, phenol 2-monooxygenase (NADH)
Equation: phenol + NADH + O2 + H(+) = catechol + NAD(+) + H2O
Participants:
- phenol: CHEBI:15882; formula C6H6O, charge 0; SMILES Oc1ccccc1
- NADH [NADH(2−)]: CHEBI:57945; formula C21H27N7O14P2, charge -2; SMILES NC(=O)C1=CN([C@@H]2O[C@H](COP(=O)([O-])OP(=O)([O-])OC[C@H]3O[C@@H](n4cnc5c(N)ncnc54)[C@H](O)[C@@H]3O)[C@@H](O)[C@H]2O)C=CC1
- O2 [dioxygen]: CHEBI:15379; formula O2, charge 0; SMILES O=O
- H(+) [hydron]: CHEBI:15378; formula H, charge 1; SMILES [H+]
- catechol: CHEBI:18135; formula C6H6O2, charge 0; SMILES Oc1ccccc1O
- NAD(+) [NAD(1−)]: CHEBI:57540; formula C21H26N7O14P2, charge -1; SMILES NC(=O)c1ccc[n+]([C@@H]2O[C@H](COP(=O)([O-])OP(=O)([O-])OC[C@H]3O[C@@H](n4cnc5c(N)ncnc54)[C@H](O)[C@@H]3O)[C@@H](O)[C@H]2O)c1
- H2O [water]: CHEBI:15377; formula H2O, charge 0; SMILES O
Reaction SMILES (left to right): OC1=CC=CC=C1.NC(=O)C1=CN([C@@H]2O[C@H](COP(=O)([O-])OP(=O)([O-])OC[C@H]3O[C@@H](N4C=NC5=C4N=CN=C5N)[C@H](O)[C@@H]3O)[C@@H](O)[C@H]2O)C=CC1.O=O.[H+]>>OC1=C(O)C=CC=C1.NC(=O)C1=CC=C[N+]([C@@H]2O[C@H](COP(=O)([O-])OP(=O)([O-])OC[C@H]3O[C@@H](N4C=NC5=C4N=CN=C5N)[C@H](O)[C@@H]3O)[C@@H](O)[C@H]2O)=C1.[H]O[H]
Status: approved, chemically balanced.
Cross-references: MetaCyc RXN-17503; KEGG R10043

Enzymes curated in Swiss-Prot (6 proteins, 2 organisms):
- Pseudomonas sp. (strain CF600): dmpL, Phenol 2-monooxygenase, oxygenase component DmpL (P19730; physiological direction left-to-right; experimental; PMID:2254259); dmpM, Phenol 2-monooxygenase, stimulatory component DmpM (P19731; physiological direction left-to-right; experimental; PMID:2254259); dmpN, Phenol 2-monooxygenase, oxygenase component DmpN (P19732; physiological direction left-to-right; experimental; PMID:2254259); dmpO, Phenol 2-monooxygenase, oxygenase component DmpO (P19733; physiological direction left-to-right; experimental; PMID:2254259); dmpP, Phenol 2-monooxygenase, reductase component DmpP (P19734; physiological direction left-to-right; experimental; PMID:2254259)
- Acinetobacter pittii (strain PHEA-2): mphL, Phenol 2-monooxygenase, oxygenase component MhpL (Q7WTJ6; physiological direction left-to-right; by similarity)

Literature: PMID:9012665, PMID:8995386, PMID:2254259, PMID:12186554, PMID:2254258
